Possible Homo sapiens genes, matched automatically to the figure's text: TF, HDAC4, HDAC1, HDAC2

Caption: Potential HDAC-mediated Nox expression in hyperglycemia. (A) Hyperglycemia may increase the expression of some class 1 HDACs (HDAC 1 and 2), which are suggested to complex with transcription factors and facilitate Nox expression. (B) The increased expression of Nox isozymes and increased oxidative stress induced by hyperglycemia have been implicated in the export of the class 2a HDAC4 from the nucleus. (C) HDAC4 is suggested to repress Nox expression suggesting a potential feed-forward signaling pathway where Nox-derived ROS remove HDAC4 repression of Nox transcription. HDAC, histone deacetylase. Color images are available online.
Paper: The Role of NADPH Oxidases in the Etiology of Obesity and Metabolic Syndrome: Contribution of Individual Isoforms and Cell Biology. Evan DeVallance, et al. Antioxid Redox Signal. 2019 Oct 1;31(10):687-709. PMC6909742, F5
Pathway figure: NADPH Oxidases in the Etiology of Obesity and Metabolic Syndrome: Contribution of Individual Isoforms and Cell Biology
